XMP biosynthesis via salvage pathway in Staphylococcus aureus (strain Newman)

Class: Purine metabolism

Sub-pathway: XMP from xanthine
Step 1 of 1: Xanthine phosphoribosyltransferase, gene xpt (NWMN_0378), UniProt A6QE68, EC 2.4.2.22
  XMP + diphosphate = xanthine + 5-phospho-alpha-D-ribose 1-diphosphate [RHEA:10800]
  Location: Cytoplasm
  Function: Converts the preformed base xanthine, a product of nucleic acid breakdown, to xanthosine 5'-monophosphate (XMP), so it can be reused for RNA or DNA synthesis.
  Evidence for the pathway: by sequence model
